RTP2: pathway-derived functional interactions
Reactome functional interaction network. Organism: Homo sapiens.

- RTP2 is acted on by [activation] REEP1.
- RTP2 is functionally linked, without direction, to [same complex, shared input] OR11A1, OR11H4, OR1F1, OR2A7, OR2B3, OR2C1, OR2L13, OR2M7, OR4E2, OR51M1, OR52E5, OR52I2, OR52R1, OR56A1, OR5AR1, OR5B21, OR5D18, OR5J2, OR5T1, OR6A2, OR6B1, OR6K6, OR7A10, OR7A5, OR7C2, OR7D4, OR8A1, OR8B12, OR8J1, OR8K1, OR9Q2, RTP1.